A KEGG ortholog group

Pathways:
- Oxidative phosphorylation (map00190)
- Metabolic pathways (map01100)
- Thermogenesis (map04714)
- Retrograde endocannabinoid signaling (map04723)
- Non-alcoholic fatty liver disease (map04932)
- Alzheimer disease (map05010)
- Parkinson disease (map05012)
- Amyotrophic lateral sclerosis (map05014)
- Huntington disease (map05016)
- Prion disease (map05020)
- Pathways of neurodegeneration - multiple diseases (map05022)
- Chemical carcinogenesis - reactive oxygen species (map05208)
- Diabetic cardiomyopathy (map05415)

Modules:
- NADH dehydrogenase (ubiquinone) 1 alpha subcomplex (M00146)

The ortholog described above: NADH dehydrogenase (ubiquinone) 1 alpha subcomplex subunit 7
KEGG ortholog K03951
Symbol: NDUFA7

Genes in model organisms:
- Homo sapiens (human): NDUFA7
- Mus musculus (house mouse): Ndufa7
- Drosophila melanogaster (fruit fly): ND-B14.5A, ND-B14.5AL
- Caenorhabditis elegans (nematode): ndua-7
- Rattus norvegicus (rat): 120101567, Ndufa7
- Danio rerio (zebrafish): ndufa7

Cross-references:
- TC: 3.D.1.6

References:
- Loeffen JL et al. cDNA of eight nuclear encoded subunits of NADH:ubiquinone oxidoreductase: human complex I cDNA characterization completed. Biochem Biophys Res Commun 253:415-22 (1998) PMID:9878551
